Organism: Homo sapiens
Source: CORUM
Cell line: SHSY-5Y neuroblastoma cells
Purification: coimmunoprecipitation; mass spectrometry studies of complexes; pull down
Reference: PMID 23676666

Subunits (2):
- CLTC (clathrin heavy chain): Clathrin heavy chain 1
- PI4K2A (phosphatidylinositol 4-kinase type 2 alpha): Phosphatidylinositol 4-kinase type 2-alpha

Complex: CLTC-PI4K2A complex
Two complexes, the WASH complex (an endosomal Arp2/3 activator) and the biogenesis of lysosome-related organelles complex-1 (BLOC-1), interact with and are regulated by the lipid kinase phosphatidylinositol-4-kinase type IIalpha (PI4K2A). It was also found that PI4KIIA interacts with vesicle-mediated transport proteins such as clathrin heavy chain.
Synonyms: CHC-PIK42A complex
Functions: transport vesicle; clathrin binding; phosphatidylinositol kinase activity
